ZFY
Type: protein
Organism: Homo sapiens
Identifier: P08048
Protein name: Zinc finger Y-chromosomal protein

Curated causal relations that act on it:
- HNRNPU (Heterogeneous nuclear ribonucleoprotein U) stabilizes ZFY by post transcriptional regulation (indirect).
  Evidence (PMID 17174306): In the present study, we show that hnRNP-U specifically enhances the expression of tumor necrosis factor alpha mRNA by increasing its stability, possibly through binding to the 3' untranslated region. We also show that hnRNP-U enhances the expression of several other genes as well, including GADD45A, HEXIM1, HOXA2, IER3, NHLH2, and ZFY, by binding to and stabilizing these mRNAs.